Pathway of Net Citrate Production in Prostate Epithelial Cells
ZINC AND ZINC TRANSPORTERS IN NORMAL PROSTATE FUNCTION AND THE PATHOGENESIS OF PROSTATE CANCER. Renty B. Franklin, et al. Front Biosci. ;10:2230-2239. PMC4461430, F4

The Pathway of Net Citrate Production in Prostate Epithelial Cells. A major effect of intramitochondrial zinc is the inhibition of m-aconitase activity and thus citrate oxidation. Inhibition of citrate oxidation makes citrate available for secretion to prostatic fluid.
